Trans-cinnamate biosynthesis in Pinus taeda (Loblolly pine)

Class: Phenylpropanoid metabolism

Sub-pathway: trans-cinnamate from L-phenylalanine
Step 1 of 1: Phenylalanine ammonia-lyase, gene PAL, UniProt P52777, EC 4.3.1.24
  L-phenylalanine = (E)-cinnamate + NH4(+) [RHEA:21384]
  Location: Cytoplasm
  Evidence for the pathway: curator inference
